MNXR194193: reaction in the MetaNetX namespace

Reaction: holo-[ACP] (MNXM1091285) + acetyl-CoA (MNXM1104266) + 8 malonyl-CoA (MNXM1106093) = 3,6,8,9-tetrahydroxy-1-oxo-3-(2-oxopropyl)-1,2,3,4-tetrahydroanthracene-2-carboxyl-[ACP] (MNXM1134996) + 8 CO2 (MNXM13) + 9 CoA (MNXM727276) + 2 H2O (WATER)
Not balanced or not checked.
Compounds:
- holo-[ACP] (MNXM1091285; rheaG:9685)
- acetyl-CoA (MNXM1104266; chebi:57288), C23H34N7O17P3S, charge -4, SMILES CC(=O)SCCNC(=O)CCNC(=O)[C@H](O)C(C)(C)COP(=O)([O-])OP(=O)([O-])OC[C@H]1O[C@@H](N2C=NC3=C2N=CN=C3N)[C@H](O)[C@@H]1OP(=O)([O-])[O-]
- malonyl-CoA (MNXM1106093; chebi:57384), C24H33N7O19P3S, charge -5, SMILES CC(C)(COP(=O)([O-])OP(=O)([O-])OC[C@H]1O[C@@H](N2C=NC3=C2N=CN=C3N)[C@H](O)[C@@H]1OP(=O)([O-])[O-])[C@@H](O)C(=O)NCCC(=O)NCCSC(=O)CC(=O)[O-]
- 3,6,8,9-tetrahydroxy-1-oxo-3-(2-oxopropyl)-1,2,3,4-tetrahydroanthracene-2-carboxyl-[ACP] (MNXM1134996; rheaG:16516)
- CO2 (MNXM13; chebi:16526), CO2, charge 0, SMILES O=C=O
- CoA (MNXM727276; chebi:57287), C21H32N7O16P3S, charge -4, SMILES CC(C)(COP(=O)([O-])OP(=O)([O-])OC[C@H]1O[C@@H](N2C=NC3=C2N=CN=C3N)[C@H](O)[C@@H]1OP(=O)([O-])[O-])[C@@H](O)C(=O)NCCC(=O)NCCS
- H2O (WATER; mnx:WATER), H2O, charge 0, SMILES [H]O[H]

The same reaction in each source database:
- Rhea 64072: holo-[ACP] + 8 malonyl-CoA + acetyl-CoA + 8 H(+) = 3,6,8,9-tetrahydroxy-1-oxo-3-(2-oxopropyl)-1,2,3,4-tetrahydroanthracene-2-carboxyl-[ACP] + 8 CO2 + 9 CoA + 2 H2O
